Pathway figure: Differences in Acid Stress Response of Lacticaseibacillus paracasei Zhang Cultured from Solid-State Fermentation and Liquid-State Fermentation
Paper: Differences in Acid Stress Response of Lacticaseibacillus paracasei Zhang Cultured from Solid-State Fermentation and Liquid-State Fermentation. Pengyu Wu, et al. Microorganisms. 2021 Sep;9(9):1951. PMC8465097, F5
Text mining of the figure suggests these Homo sapiens genes: GC, MALL, MAX, HELB, GALM, MAEA, GLA

Caption: Schematic diagram of metabolism differences and acid stress tolerance mechanisms of L. paracasei Zhang obtained from LSF. The serial number (I, II, III, IV) indicates the acid stress tolerance mechanism of cells from LSF. (I) improving fatty acid metabolic pathway and changing the composition of cell membrane fatty acid; (II) maintaining the stability of intracellular microenvironment, maintaining and increasing enzyme activity; (III) changing glutamate metabolism, producing ammonia and GABA to alleviate acid stress; (IV) upregulating the expression of several genes related to acid stress response. Glu-6-P, glucose-6-phosphate; Fru-6-P, fructose-6-phosphate; FBP, fructose-1,6-diphosphate; DHAP, dihydroxyacetone-phosphate; GAP, glyceraldehyde-3-phosphate; 1,3-PG, 1,3-diphosphoglycerate; 3-PG, 3-phosphoglycerate; 2-PG, 2-phosphoglycerate; PEP, phosphoenolpyruvate; GR, Glutathione reductase. Red color indicates up-regulation; black color represents no change; green color indicates down-regulation at mRNA level. The blue lines show transportation, neutralization, and other coping processes.
